Organism: Pseudomonas putida (strain W619)

Sub-pathway: CO(2) and NH(3) from urea (urease route)
Step 1 of 1: Urease subunit gamma, gene ureA (PputW619_2415), UniProt B1J813, EC 3.5.1.5
  urea + 2 H2O + H(+) = hydrogencarbonate + 2 NH4(+) [RHEA:20557]
  Location: Cytoplasm
  Evidence for the pathway: by sequence model
Step 1 of 1: Urease subunit beta, gene ureB (PputW619_2416), UniProt B1J814, EC 3.5.1.5
  urea + 2 H2O + H(+) = hydrogencarbonate + 2 NH4(+) [RHEA:20557]
  Location: Cytoplasm
  Evidence for the pathway: by sequence model
Step 1 of 1: Urease subunit alpha, gene ureC (PputW619_2417), UniProt B1J815, EC 3.5.1.5
  urea + 2 H2O + H(+) = hydrogencarbonate + 2 NH4(+) [RHEA:20557]
  Cofactors: Ni cation
  Location: Cytoplasm
  Evidence for the pathway: by sequence model

Pathway: urea degradation (nitrogen metabolism) in Pseudomonas putida (strain W619).
